# beta-Ketoisocaproate
KEGG compound C03467
Also called: beta-Ketoisocaproic acid; 3-Oxo-4-methylpentanoate; 4-Methyl-3-oxopentanoic acid

[Properties]
  Formula: C6H10O3
  Exact mass: 130.0630
  Mol weight: 130.14

[Classification]
  Lipids > FA  Fatty acyls > FA01 Fatty Acids and Conjugates > FA0102 Branched fatty acids

[Cross-references]
  PubChem: 6286
  LIPIDMAPS: LMFA01020276
